The working signal pathway
Downregulation of Cypher induces apoptosis in cardiomyocytes via Akt/p38 MAPK signaling pathway. Tianming Xuan, et al. Int J Med Sci. 2020;17(15):2328-2337. PMC7484636, F6

Schematic of the working signal pathway. In Cypher deficient cardiomyocytes, phosphor Akt-473 is downregulated and leads to a significant increased p-p38 MAPK. There it is assumed to activate mitochondria pathway, manifested specifically by decreasing the expression of p21 and the ratio of bcl-2 to Bax, while increasing the expression of cleaved caspase-3. These lead to an increase of apoptosis, thus ultimately leading to dilated cardiomyopathy.

Text mining of the figure suggests these Homo sapiens genes: MAPK14, MAPK3, MAPK8, MAPK11, MAPK13, MAPK12, MAPK1, MAPK9, MAPK10, MAK, BAX
